Other in Salmonella enterica subsp. enterica serovar Typhimurium str. LT2
Subsystem of OptFlux repository model iRR1083, a genome-scale metabolic model of Salmonella enterica subsp. enterica serovar Typhimurium str. LT2. It holds 5 reactions and 5 genes.

reaction | equation | compartment | EC | gene rule | PMID
ATP maintenance requirment | ATP + H2O => ADP + H + Phosphate | cytosol | 3.6.1.15 | - | -
Copper oxidase | 4 Copper 1 + 4 H + O2 => 4 Cu2 + 2 H2O | cytosol | - | cueO [STM0168] | -
GTP diphosphokinase | ATP + GTP => AMP + Guanosine 3 diphosphate 5 triphosphate + H | cytosol | 2.7.6.5 | relA [STM2956] | -
nitric oxide reductase | H + Nicotinamide adenine dinucleotide reduced + 2 Nitric oxide NO => H2O + Nitrous oxide + Nicotinamide adenine dinucleotide | cytosol | - | STM2840 and ygbD [STM2841] | -
polyphosphate kinase | ATP + Diphosphate => ADP + Inorganic triphosphate | cytosol | 2.7.4.1 | ppk [STM2501] | -

Genes: cueO, relA, STM2840, ygbD, ppk